Potassium calcium-activated channels
Organism: Homo sapiens
Source: HGNC, mainclass

Members (6):
- KCNMA1, KCNN1, KCNN2, KCNN3, KCNN4, KCNU1